Relations of Homo sapiens KCTD6 in Comparative Toxicogenomics Database, through Pathway Commons
This database curates links between chemicals and genes. Its gene-to-gene pairs are inferred by rule, often only because both genes are linked to the same chemical, so the cited papers may not show a direct effect.

KCTD6 has its state changed by AQP7 [PMID 11972053, 32406909]; AQP9 [PMID 11972053, 19341753, 32406909]; AS3MT [PMID 28537708, 32406909]; CTSL [PMID 23968587, 32406909]; GSTO1 [PMID 16930657, 32406909]; PNP [PMID 12928150, 19248796, 32406909]; SLCO1B1 [PMID 16479312, 32406909].
KCTD6 is affected by 2-methylcholine [PMID 21179406]; Arsenic [PMID 25304211]; Arsenic Trioxide [PMID 20458559]; CGP 52608 [PMID 28238834]; N(alpha)-methyl-L-tryptophan [PMID 31054353]; all-trans-retinoic acid [PMID 33167477]; arsenite(3-) [PMID 32406909]; benzo[a]pyrene [PMID 27901495]; copper(II) sulfate [PMID 19549813]; dicrotophos [PMID 28302478]; doxorubicin [PMID 29803840]; formaldehyde [PMID 20655997]; methylmercury chloride [PMID 28001369]; quercetin [PMID 21632981]; urethane [PMID 28818685]; valproic acid [PMID 29154799]; vanadyl sulfate [PMID 16330358].
KCTD6 is in a complex with G3BP1; RORA.